Possible Homo sapiens genes, matched automatically to the figure's text: HMOX1, MAP3K1, MAP3K2, MAP3K3, MAP3K4, MAP3K5, MAP3K6, MAP3K7, MAP3K8, MAP3K9, MAP3K10, MAP3K11, MAP3K12, MAP3K13, MAP3K14, MAP3K15, MAP3K19, MAP3K20, MAP3K21, ARAF, BRAF, RAF1, TAOK1, TAOK2, TAOK3, NR2C2, MAP2K6, MAP2K3, CRK, MAPK14, MAPK1, AIMP2, GRAP2, AHSA1, POLDIP2, MAPK11, MAPK12, MAPK13, CREB1, CREB3, CREB5, CREB3L1, CREB3L2, CREB3L3, CREB3L4, CREM, ATF1, ATF2, GABPA, NFE2L2, RPS6KA5

Caption: Inhibition of microglial activation by active components of eleutherococcus senticosus. The aqueous extract of ES fruits increases HO-1 expression and reduces NO/ROS production in LPS-induced microglial cells. ES and its active components activate the p38-CREB pathway in microglia and promote the phosphorylation of the MAPK signaling pathway. [Arrows (→) indicate positive regulations, and the symbol (T) represents negative regulations]
Paper: Study on the protective effects and mechanisms of eleutherococcus senticosus on korsakoff syndrome. Shan Jiang, et al. Front Neurosci. 2025;19(NA). PMC12491195, F4
Pathway figure: Inhibition of microglial activation by active components of eleutherococcus senticosus
